Pyruvate Metabolism in Escherichia coli str. K-12 substr. MG1655
Subsystem of iJR904, a genome-scale metabolic model of Escherichia coli str. K-12 substr. MG1655. It holds 7 reactions and 21 genes.

1. Acetate kinase, EC 2.7.2.15, 2.7.2.1
   Acetate + ATP ⇌ Acetyl phosphate + ADP  (cytosol)
   Genes: ackA or tdcD or purT

2. Phosphotransacetylase, EC 2.3.1.8
   Acetyl-CoA + Phosphate ⇌ Acetyl phosphate + CoA  (cytosol)
   Genes: pta or eutD

3. Acetyl-CoA synthetase, EC 6.2.1.1
   Acetate + ATP + CoA → Acetyl-CoA + AMP + Diphosphate  (cytosol)
   Genes: acs

4. Acetaldehyde dehydrogenase
   Acetyl-CoA + 2 H+ + 2 NADH ⇌ CoA + Ethanol + 2 NAD+  (cytosol)
   Genes: adhE

5. D-lactate dehydrogenase, EC 1.1.1.28
   D-Lactate + NAD+ ⇌ H+ + NADH + Pyruvate  (cytosol)
   Genes: dld or ldhA

6. Pyruvate formate lyase, EC 2.3.1.54
   CoA + Pyruvate → Acetyl-CoA + Formate  (cytosol)
   Genes: (pflD and pflC) or (pflA and pflB) or tdcE

7. Formate-hydrogen lyase
   Formate + H+ → CO2 + Hydrogen  (cytosol)
   Genes: fdhF and (hycE and hycC and hycB and hycD and hycF and hycG)